hanpo-GEM: Biotin metabolism
Organism: Ogataea polymorpha
5 reactions and 4 genes.

reaction | equation | compartment | EC | gene rule | PMID
acetyl-CoA carboxylase, reaction | acetyl-CoA + ATP + bicarbonate → ADP + H+ + malonyl-CoA + phosphate | cytoplasm | 6.3.4.14 | Hanpo2_15371 and Hanpo2_16497 | -
biotin-[acetyl-CoA-carboxylase] ligase | ATP + biotin + H+ → biotinyl-5'-AMP + diphosphate | cytoplasm | 6.3.4.-, 6.3.4.10, 6.3.4.11, 6.3.4.15, 6.3.4.9 | Hanpo2_15371 | 9688262
B-ketoacyl-ACP synthase (acetoacetyl-ACP) | acetyl-ACP + carboxyacetyl-ACP + H+ → carbon dioxide + ACP1 + acetoacetyl-ACP | mitochondrion | 2.3.1.41 | Hanpo2_74431 and OLD_sce_YKL192C | 8412701
B-ketoacyl-ACP synthase (3-oxo-hexanoyl-ACP) | carboxyacetyl-ACP + H+ + butanoyl-ACP → carbon dioxide + ACP1 + 3-oxo-hexanoyl-ACP | mitochondrion | 2.3.1.41 | Hanpo2_74431 and OLD_sce_YKL192C | 8412701
B-ketoacyl-ACP synthase (3-oxo-octanoyl-ACP) | carboxyacetyl-ACP + H+ + hexanoyl-ACP → carbon dioxide + ACP1 + 3-oxo-octanoyl-ACP | mitochondrion | 2.3.1.41 | Hanpo2_74431 and OLD_sce_YKL192C | 8412701